Metabolism and synthesis of the major bile acids in mouse
A top-down systems biology view of microbiome-mammalian metabolic interactions in a mouse model. François-Pierre J Martin, et al. Mol Syst Biol. 2007;3:112. PMC2673711, F1

Metabolism and synthesis of the major bile acids in mouse. Key: Color denotes family of bile acids, that is, primary bile acids synthesized in liver in black, secondary bile acids synthesized in liver and processed by microflora in green and tertiary bile acids synthesized in liver, processed by microflora and re-metabolized in liver through enterohepatic recirculation in orange. Conjugation with taurine and glycine is colored in blue and red respectively. Key intermediates in the pathway are colored in gray.

Possible Homo sapiens genes, matched automatically to the figure's text: CAP1, TW, GTF2IRD1, KIF23, CTAA1, LNPEP, SERPINB6, HACD1, SORBS1, BRD4, CAP2, DFFA, PRPF6, RASA1, RGS6, KRT10, SMC3
